Caption: Model depicting how certain components of the DDR are often lost during the evolution of cancer. In the hypothetical situation shown, there are two DDR pathways “A” and “B” that are both able to promote cell survival in response to a particular form of DNA damage. While normal cells possess both pathways, pathway “B” is shown to be lost during tumourigenesis. Consequently, administration of a drug targeting pathway “A” would be expected to be much more cytotoxic to cancer cells than the normal cells, thus providing a potential therapeutic window for the use of this drug in treating a cancer patient.
Paper: The DNA-damage response: new molecular insights and new approaches to cancer therapy. Stephen P. Jackson. Biochem Soc Trans. ;37(Pt 3):483-494. PMC2907489, F5
Pathway figure: Model depicting how certain components of the DDR are often lost during the evolution of cancer
